Isoproterenol
Mytilus galloprovincialis, Comparative Toxicogenomics Database, MeSH D007545

Isoproterenol results in increased activity of protein:
- PKM (PMID 15073199)

Interactions in context:
- Isoproterenol promotes the reaction [Cadmium results in increased activity of PKM protein] (PMID 15073199)
